# CK2

Organism: Bos taurus
Source: iPTMnet
Note: the organism is that of the substrates

Substrates (phosphorylation sites) (4):
- GAP43 (growth associated protein 43): S206 (UniProt); S207 (UniProt); PMID 1828073
- PPP1R8 (protein phosphatase 1 regulatory subunit 8): T161 (UniProt); PMID 9407077
- PTMA (prothymosin alpha): T13 (UniProt); T14 (UniProt); T8 (UniProt); PMID 1426245
- TNNT2 (troponin T2, cardiac type): S2 (UniProt); PMID 6615417
